ModelSEED model template for Gram-positive bacteria, version 7. Each reaction is followed by the functional roles that bring it into a model.

ATP + BIOT => PPi + Biotinyl-5-AMP (rxn00792; conditional)
  requires: Biotin-protein ligase (EC 6.3.4.15) OR Biotin--protein ligase (EC 6.3.4.9, EC 6.3.4.10, EC 6.3.4.11, EC 6.3.4.15)
H2O + Biocytin <=> L-Lysine + BIOT (rxn00795; conditional)
ATP + CoA + Pimelate => PPi + AMP + H+ + Pimeloyl-CoA (rxn02296; conditional)
  requires: Pimeloyl-CoA synthase (EC 6.2.1.14)
L-Alanine + H+ + Pimeloyl-CoA => CoA + CO2 + 8-Amino-7-oxononanoate (rxn02297; conditional)
  requires: 8-amino-7-oxononanoate synthase (EC 2.3.1.47)
S-Adenosyl-L-methionine + 8-Amino-7-oxononanoate <=> 7-8-Diaminononanoate + S-Adenosyl-4-methylthio-2-oxobutanoate (rxn02312; conditional)
  requires: Adenosylmethionine-8-amino-7-oxononanoate aminotransferase (EC 2.6.1.62)
ATP + CO2 + 7-8-Diaminononanoate => ADP + Phosphate + 3 H+ + Dethiobiotin (rxn02277; conditional)
  requires: Dethiobiotin synthetase (EC 6.3.3.3) OR Dethiobiotin synthase BioD (EC 6.3.3.3)
CoA + Biotinyl-5-AMP <=> AMP + Biotinyl-CoA (rxn02669; conditional)
Biotinyl-5-AMP + Apo-[carboxylase] <=> AMP + H+ + Holo-[carboxylase] (rxn06864; conditional)
  requires: Biotin--protein ligase (EC 6.3.4.9, EC 6.3.4.10, EC 6.3.4.11, EC 6.3.4.15)
NADPH + H+ + d-biotin d-sulfoxide => H2O + NADP + BIOT (rxn08179; conditional)
  requires: Biotin sulfoxide reductase (EC 1.-.-.-) OR Biotin sulfoxide reductase OR Free methionine-(S)-sulfoxide reductase
H2O + Pimelyl-[acyl-carrier protein] methyl ester <=> Methanol + Pimelyl-[acyl-carrier protein] (rxn16573; conditional)
  requires: Pimeloyl-[acyl-carrier protein] methyl ester esterase BioG (EC 3.1.1.85) OR Pimeloyl-[acyl-carrier protein] methyl ester esterase BioH (EC 3.1.1.85) OR Pimeloyl-[acyl-carrier protein] methyl ester esterase BioJ (EC 3.1.1.85)
L-Alanine + H+ + Pimelyl-[acyl-carrier protein] => CO2 + 8-Amino-7-oxononanoate + ACP (rxn21864; conditional)
  requires: 8-amino-7-oxononanoate synthase (EC 2.3.1.47)

Name of this pathway: Biotin metabolism